Coriose
KEGG compound C19612
Also called: D-altro-3-Heptulose

Properties:
* Formula: C7H14O7
* Exact mass: 210.074
* Mol weight: 210.1819

Classification:
* Compounds with biological roles > Carbohydrates > Monosaccharides > Ketoses

Cross-references:
* CAS: 13059-96-6
* PubChem: 124490281
* ChEBI: 195941
